Organism: Homo sapiens
Source: UniProt keyword, keyword

Members (2170):
- ABI1, ABI2, ABI3, ABLIM1, ABRAXAS1, ABRAXAS2, ABT1, ABTB1, ACAP2, ACBD3, ACBD5, ACTR5, ADGB, AFAP1, AFAP1L1, AFAP1L2, AFDN, AGGF1, AHI1, AIDA, AK7, AK9, AKAP13, AKAP9, AKNAD1, ALKBH5, AMOT, AMOTL1, AMOTL2, AMPH, ANGPT1, ANGPT2, ANGPT4, ANGPTL1, ANGPTL2, ANGPTL3, ANGPTL4, ANGPTL5, ANGPTL6, ANGPTL7, ANKHD1, ANKIB1, ANKRD1, ANKRD17, ANKRD18A, ANKRD18B, ANKRD20A1, ANKRD20A12P, ANKRD20A2P, ANKRD20A3P
- ANKRD20A4P, ANKRD20A8P, ANKRD23, ANKRD24, ANKRD26, ANKRD30A, ANKRD30B, ANKRD33B, ANKRD35, ANKRD36, ANKRD36B, ANKRD36BP1, ANKRD36C, ANKRD6, ANKRD62, ANKS3, ANKS4B, ANKZF1, ANLN, AP1AR, AP3D1, APC, APC2, APLF, APOA5, APOBEC3H, APOLD1, APPL1, ARC, ARFGAP2, ARFGAP3, ARGLU1, ARHGAP22, ARHGAP24, ARHGAP25, ARHGAP29, ARHGAP4, ARHGAP42, ARHGAP45, ARHGEF1, ARHGEF10, ARHGEF11, ARHGEF12, ARHGEF18, ARHGEF2, ARHGEF28, ARHGEF33, ARHGEF40, ARID4B, ARK2N
- ARL13B, ARMC9, ARPP21, ARVCF, ASAP2, ASAP3, ASCC3, ASDURF, ASGR1, ASPM, ATAD2, ATAD2B, ATAD3A, ATAD3B, ATF4, ATF7IP, ATF7IP2, ATG14, ATG16L1, ATG16L2, ATL1, ATL2, ATP5IF1, ATP6V1G3, ATRIP, AXDND1, AZI2, BAG2, BAHCC1, BAIAP2, BAIAP2L1, BANP, BAP1, BAZ1A, BAZ1B, BAZ2A, BAZ2B, BBLN, BBOF1, BBS2, BBX, BCAP29, BCAP31, BCAS2, BCR, BDP1, BECN1, BECN2, BEND4, BEND5
- BEND6, BET1, BET1L, BFSP1, BFSP2, BICD1, BICD2, BICDL1, BICDL2, BIN1, BIN2, BIN3, BLOC1S1, BLOC1S2, BLOC1S4, BLOC1S5, BLOC1S6, BLTP2, BLTP3A, BLTP3B, BLZF1, BMP2KL, BNIP1, BPTF, BRAP, BRD3, BRD7, BRD8, BRDT, BRI3BP, BRK1, BRMS1, BRMS1L, BSN, BST2, BTN2A1, BTN2A2, BTN3A2, BTNL9, BUD13, C10orf67, C16orf87, C16orf96, C19orf25, C1orf122, C1orf50, C20orf96, C2orf78, C4orf50, C6orf118
- C6orf163, CAAP1, CACTIN, CAGE1, CALCOCO1, CALCOCO2, CAMSAP1, CAMSAP2, CAMSAP3, CAPRIN1, CAPRIN2, CARD10, CARD11, CARD14, CARD9, CARMIL1, CASC3, CAVIN1, CAVIN2, CAVIN4, CBFA2T2, CBFA2T3, CBY1, CBY2, CC2D1A, CC2D1B, CC2D2A, CCAR1, CCAR2, CCDC102A, CCDC102B, CCDC106, CCDC107, CCDC110, CCDC112, CCDC116, CCDC117, CCDC12, CCDC120, CCDC121, CCDC122, CCDC124, CCDC125, CCDC127, CCDC13, CCDC134, CCDC136, CCDC137, CCDC138, CCDC14
- CCDC140, CCDC141, CCDC142, CCDC144A, CCDC144BP, CCDC144CP, CCDC146, CCDC148, CCDC149, CCDC15, CCDC150, CCDC152, CCDC154, CCDC157, CCDC158, CCDC159, CCDC160, CCDC166, CCDC167, CCDC169, CCDC17, CCDC170, CCDC171, CCDC172, CCDC174, CCDC175, CCDC177, CCDC178, CCDC179, CCDC18, CCDC180, CCDC181, CCDC182, CCDC183, CCDC184, CCDC185, CCDC186, CCDC187, CCDC188, CCDC190, CCDC191, CCDC192, CCDC194, CCDC195, CCDC196, CCDC200, CCDC201, CCDC22, CCDC24, CCDC25
- CCDC27, CCDC28A, CCDC28B, CCDC3, CCDC30, CCDC32, CCDC33, CCDC34, CCDC38, CCDC39, CCDC40, CCDC42, CCDC43, CCDC47, CCDC50, CCDC51, CCDC54, CCDC57, CCDC6, CCDC60, CCDC61, CCDC62, CCDC63, CCDC65, CCDC66, CCDC68, CCDC69, CCDC7, CCDC70, CCDC71, CCDC73, CCDC74A, CCDC74B, CCDC77, CCDC78, CCDC8, CCDC80, CCDC81, CCDC82, CCDC83, CCDC85A, CCDC85B, CCDC85C, CCDC86, CCDC87, CCDC88A, CCDC88B, CCDC88C, CCDC89, CCDC9
- CCDC90B, CCDC91, CCDC92, CCDC92B, CCDC93, CCDC97, CCDC9B, CCER1, CCHCR1, CCNB1IP1, CCNT1, CCP110, CCPG1, CCSER1, CCSER2, CD207, CD2AP, CDC26, CDC37L1, CDC42BPA, CDC42BPB, CDC42BPG, CDC5L, CDR2, CDR2L, CENATAC, CENPE, CENPF, CENPH, CENPK, CENPO, CENPP, CENPQ, CENPU, CEP104, CEP112, CEP120, CEP126, CEP128, CEP135, CEP152, CEP162, CEP164, CEP170, CEP250, CEP290, CEP295, CEP295NL, CEP350, CEP44
- CEP55, CEP57, CEP57L1, CEP63, CEP70, CEP72, CEP78, CEP83, CEP85, CEP85L, CEP89, CEP95, CERT1, CFAP100, CFAP119, CFAP157, CFAP184, CFAP210, CFAP263, CFAP36, CFAP43, CFAP44, CFAP45, CFAP46, CFAP53, CFAP57, CFAP58, CFAP65, CFAP73, CFAP74, CFAP97, CFAP97D1, CFAP99, CGN, CGNL1, CHCHD6, CHD1L, CHD7, CHIC1, CHIC2, CHMP1A, CHMP1B, CHMP2A, CHMP2B, CHMP3, CHMP4A, CHMP4B, CHMP4C, CHMP5, CHMP6
- CHMP7, CHRAC1, CIBAR1, CINP, CIP2A, CIPC, CIT, CKAP4, CLASP1, CLASRP, CLEC10A, CLEC4G, CLHC1, CLIP1, CLIP2, CLSPN, CLUAP1, CLUL1, CMPK2, CMYA5, CNGA1, CNGA2, CNGA3, CNGA4, CNKSR1, CNKSR2, CNOT10, CNOT4, CNPY3, CNTLN, CNTRL, CNTROB, COA3, COLEC11, COLEC12, COP1, COPB2, COPS7A, COPS7B, CORO1A, CORO1B, CORO1C, CORO2A, CORO2B, CORO6, CPLANE1, CPLX1, CPLX2, CPLX3, CRACR2A
- CRACR2B, CRLF3, CROCC, CROCC2, CROCCP2, CROCCP3, CSGALNACT1, CSGALNACT2, CSPP1, CT47A11, CT47B1, CTAGE1, CTAGE15, CTAGE3P, CTAGE4, CTAGE6, CTAGE8, CTAGE9, CTNNA3, CTNNBL1, CTNND1, CTNND2, CTTN, CTTNBP2, CTTNBP2NL, CUL9, CUX1, CUX2, CWC15, CWC25, CWC27, CWF19L2, CXXC1, CYTH1, CYTH2, CYTH3, CYTH4, CYTIP, DAAM1, DAAM2, DAB2IP, DACH1, DACH2, DACT1, DACT2, DACT3, DAXX, DBNL, DCTN1, DCTN2
- DCTN3, DCTN4, DDN, DDX42, DDX46, DES, DEUP1, DGCR6, DGCR6L, DHX29, DHX36, DHX57, DHX58, DIAPH1, DIAPH2, DIAPH3, DISC1, DIXDC1, DKK3, DLG5, DLGAP5, DMAP1, DMPK, DMXL2, DNAAF11, DNAAF19, DNAH1, DNAH10, DNAH11, DNAH12, DNAH14, DNAH17, DNAH2, DNAH3, DNAH5, DNAH6, DNAH7, DNAH8, DNAH9, DNAI3, DNAJC11, DNAJC28, DNALI1, DNHD1, DNMBP, DNTTIP2, DOCK7, DOCK9, DRC1, DRC12
- DRC3, DRC7, DSP, DST, DSTYK, DTNA, DTNB, DTNBP1, DYNC1H1, DYNC2H1, DYTN, DZIP1, DZIP1L, DZIP3, EBAG9, EBNA1BP2, EDC4, EEA1, EEF1E1, EFCC1, EGFL6, EGFL7, EGFL8, EHBP1, EHBP1L1, EHD1, EHD3, EID2, EIF2A, EIF2AK4, EIF3A, EIF3J, EIF4G3, EMILIN1, EMILIN2, EMILIN3, EML1, EML2, EML3, EML4, ENAH, ENOX1, ENOX2, ENTHD1, ENTR1, EPG5, EPPK1, EPS15L1, EPS8L1, EPSTI1
- ERC1, ERC2, ESF1, ESPN, ESPNL, ESYT1, ETAA1, EURL, EVC2, EVI5, EVI5L, EVPL, EVPLL, EXOC1, EXOC2, EXOC3L2, EXOC4, EXOC5, EXOC6B, EXOC7, EZR, FAF2, FAM107A, FAM107B, FAM114A1, FAM114A2, FAM117A, FAM13A, FAM161A, FAM161B, FAM167A, FAM167B, FAM177A1, FAM184A, FAM184B, FAM186A, FAM186B, FAM193A, FAM193B, FAM204A, FAM209A, FAM210A, FAM47E, FAM76A, FAM76B, FAM81A, FAM81B, FAN1, FBF1, FBLN7
- FBXO41, FBXW10, FCHO1, FCHO2, FCHSD1, FCHSD2, FER, FES, FEZ1, FEZ2, FGA, FGB, FGFR1OP2, FGG, FGL1, FGL2, FHAD1, FHOD1, FHOD3, FILIP1, FILIP1L, FKBP15, FLACC1, FLCN, FLG, FMN1, FMN2, FNBP1, FNBP1L, FRMD4A, FRMD4B, FRMD7, FSD1, FSD1L, FSD2, FSIP1, FSIP2, FTSJ3, FYB1, FYCO1, GABBR1, GABBR2, GABPB2, GADD45GIP1, GAS7, GAS8, GATAD2A, GATAD2B, GBP3, GBP4
- GCC1, GCC2, GCFC2, GCN1, GCSAML, GDAP1, GDAP1L1, GEMIN5, GEMIN8, GET1, GFAP, GIMAP4, GIMAP8, GIT1, GIT2, GKAP1, GLCCI1, GLE1, GLIPR2, GMEB1, GMEB2, GMIP, GMNC, GMNN, GNAS, GNL3, GNL3L, GNPDA2, GOLGA1, GOLGA2, GOLGA3, GOLGA4, GOLGA5, GOLGA6A, GOLGA6B, GOLGA6C, GOLGA6D, GOLGA6L1, GOLGA6L10, GOLGA6L19, GOLGA6L2, GOLGA6L22, GOLGA6L24, GOLGA6L25, GOLGA6L26, GOLGA6L4, GOLGA6L6, GOLGA6L7, GOLGA6L9, GOLGA8A
- GOLGA8B, GOLGA8CP, GOLGA8DP, GOLGA8F, GOLGA8G, GOLGA8H, GOLGA8IP, GOLGA8J, GOLGA8K, GOLGA8M, GOLGA8N, GOLGA8O, GOLGA8Q, GOLGA8R, GOLGA8S, GOLGA8T, GOLGB1, GOLIM4, GOLM1, GOLM2, GOPC, GORAB, GOSR1, GOSR2, GPATCH11, GPATCH4, GPATCH8, GPR156, GPS2, GRAMD4, GRIN3A, GRIPAP1, GSDMB, GSE1, GULP1, HABP4, HACD3, HAP1, HAUS1, HAUS2, HAUS3, HAUS5, HAUS6, HAUS7, HAUS8, HDAC4, HDGFL2, HDHD2, HECW1, HECW2
- HELLS, HERC2, HEXIM1, HEXIM2, HIP1, HIP1R, HIVEP3, HMG20A, HMG20B, HNRNPC, HNRNPCL1, HNRNPCL2, HNRNPCL3, HNRNPCL4, HOMER1, HOMER2, HOMER3, HOOK1, HOOK2, HOOK3, HS2ST1, HS6ST1, HSBP1L1, HSF2BP, HSP90AA5P, HSP90AB2P, HSP90AB3P, HVCN1, HYDIN, HYPK, ICE1, IFFO1, IFFO2, IFNK, IFT20, IFT57, IFT70A, IFT70B, IFT74, IFT81, IGFN1, IHO1, IKBIP, IKBKG, INA, INAVA, INF2, ING2, ING4, INO80B
- INO80E, INSYN1, INSYN2A, INSYN2B, INTS13, IQANK1, IQCB1, IQCD, IQCE, IQCJ-SCHIP1, IQSEC1, IQSEC2, IQSEC3, IRAG1, IRAG2, IRF2BP1, IRF2BPL, IRGQ, ITGB3BP, ITPRID1, ITPRID2, ITPRIP, ITPRIPL1, ITSN1, ITSN2, JAKMIP1, JAKMIP2, JAKMIP3, JMY, KANK1, KANK2, KANK3, KANK4, KANSL1, KASH5, KATNIP, KAZN, KCMF1, KCNH2, KCNH7, KCNN3, KCNQ1, KCNQ4, KCP, KCTD17, KCTD21, KDM1A, KDM2B, KIAA0408, KIAA0586
- KIAA0753, KIAA1217, KIAA1328, KIAA1549L, KIAA2012, KIF11, KIF12, KIF13A, KIF13B, KIF14, KIF15, KIF16B, KIF17, KIF18A, KIF18B, KIF19, KIF1A, KIF1B, KIF1C, KIF20A, KIF20B, KIF21A, KIF21B, KIF22, KIF23, KIF26A, KIF27, KIF28P, KIF2A, KIF2B, KIF2C, KIF3A, KIF3B, KIF3C, KIF4A, KIF4B, KIF5A, KIF5B, KIF5C, KIF6, KIF7, KIF9, KIFC1, KIFC2, KIFC3, KIN, KLC1, KLC2, KLC3, KLC4
- KMT2C, KMT2D, KMT2E, KMT5A, KNDC1, KNL1, KNSTRN, KRBA1, KRBA2, KRCC1, KRT1, KRT10, KRT12, KRT13, KRT14, KRT15, KRT16, KRT17, KRT18, KRT19, KRT2, KRT20, KRT222, KRT23, KRT24, KRT25, KRT26, KRT27, KRT28, KRT3, KRT31, KRT32, KRT33A, KRT33B, KRT34, KRT35, KRT36, KRT37, KRT38, KRT39, KRT4, KRT40, KRT5, KRT6A, KRT6B, KRT6C, KRT7, KRT71, KRT72, KRT73
- KRT74, KRT75, KRT76, KRT77, KRT78, KRT79, KRT8, KRT80, KRT81, KRT82, KRT83, KRT84, KRT85, KRT86, KRT87P, KRT9, KTN1, L1RE1, L1TD1, LAMA1, LAMA2, LAMA3, LAMA4, LAMA5, LAMB1, LAMB2, LAMB3, LAMB4, LAMC1, LAMC2, LAMC3, LARGE1, LCA5, LCA5L, LEKR1, LENG1, LETM1, LETM2, LIMCH1, LIN9, LMBR1, LMBRD2, LMNA, LMNB1, LMNB2, LMNTD2, LMOD2, LMOD3, LNPK, LRBA
- LRCH2, LRIF1, LRPAP1, LRRC1, LRRC23, LRRC27, LRRC36, LRRC37B, LRRC39, LRRC45, LRRC46, LRRC47, LRRC49, LRRC59, LRRCC1, LRRFIP1, LRRFIP2, LRRIQ3, LRRK2, LRSAM1, LSMEM1, LTV1, LUC7L, LUC7L2, LUC7L3, LUZP1, LUZP2, LYAR, LZIC, LZTFL1, LZTS1, LZTS2, LZTS3, MAD1L1, MAFIP, MAP2K7, MAP3K15, MAP3K5, MAP3K6, MAP7, MAP7D1, MAP7D2, MAP7D3, MAP9, MAPK8IP3, MAPKAPK5, MARVELD2, MATN1, MATN2, MATN3
- MATN4, MBD3, MBL2, MCCD1, MCF2L, MCIDAS, MCM10, MCM3AP, MCRS1, MCU, MCUB, MCUR1, MEAF6, MED22, MED28, MED30, MED4, MED8, MED9, MEFV, METTL25B, MFF, MFN1, MFN2, MGA, MGAT4A, MGAT4B, MIA2, MIA3, MIB1, MICAL1, MICAL2, MICAL3, MICALL1, MICALL2, MID1, MID2, MIPOL1, MIS12, MISP, MISP3, MITF, MIX23, MLKL, MLPH, MMEL1, MMRN1, MMRN2, MND1, MNS1
- MORC1, MORC2, MORC3, MORC4, MPHOSPH10, MPHOSPH9, MPP4, MPRIP, MRFAP1, MRFAP1L1, MRPL38, MRPS27, MRPS35, MRTFA, MRTFB, MSANTD3, MSANTD4, MSL1, MSR1, MTCL1, MTCL2, MTCL3, MTFR1, MTMR2, MTMR3, MTMR4, MTMR7, MTMR8, MTMR9, MTRF1L, MTRFR, MTSS1, MTSS2, MTUS1, MTUS2, MYH1, MYH10, MYH11, MYH13, MYH14, MYH15, MYH16, MYH2, MYH3, MYH4, MYH6, MYH7, MYH7B, MYH8, MYH9
- MYO10, MYO15A, MYO18A, MYO18B, MYO5A, MYO5B, MYO5C, MYO9A, MYO9B, MYOC, MYOCD, MYOM3, MYPN, MYRF, MYRFL, MYT1L, MYZAP, N4BP2, N4BP2L2, N4BP3, NAA38, NALCN, NAP1L5, NASP, NAV1, NAV2, NAV3, NBPF1, NBPF10, NBPF11, NBPF12, NBPF14, NBPF15, NBPF19, NBPF20, NBPF26, NBPF3, NBPF4, NBPF5P, NBPF6, NBPF7P, NBPF8, NBPF9, NCAPD3, NCBP1, NCKAP5, NCKAP5L, NCOA7, NCOR1, NCOR1P1
- NCOR2, NDC80, NDE1, NDEL1, NECAB1, NECAB2, NEFH, NEFL, NEFM, NEK10, NEK11, NEK2, NEK9, NELFE, NEMF, NES, NFATC2IP, NFXL1, NGDN, NHEJ1, NIN, NINL, NISCH, NMI, NOC3L, NOL10, NOL12, NOL6, NOL7, NOL8, NONO, NOS1AP, NOSTRIN, NPAS4, NPHP1, NPHP3, NPIPB7, NRBF2, NRDE2, NRK, NSD3, NSRP1, NUB1, NUCB1, NUDC, NUF2, NUGGC, NUMA1, NUP214, NUP58
- NUP62, NUP62CL, NUP88, NUSAP1, OBI1, OCLN, ODAD1, ODAD3, ODF2, ODF2L, OFD1, OLFM1, OLFM2, OLFM3, OLFM4, OLFML1, OLFML2A, OLFML2B, OLFML3, OLIG3, OLR1, OPA1, OPA3, OPTN, OSBP, OSBPL10, OSBPL1A, OSBPL5, OTOF, P3H1, P3H3, P4HA3, PABPN1, PACS1, PACSIN1, PACSIN2, PACSIN3, PAF1, PAFAH1B1, PALB2, PALM, PALM2AKAP2, PALM3, PALMD, PAN3, PARD3, PASD1, PAWR, PBXIP1, PCF11
- PCGF6, PCM1, PCNT, PDCD7, PDE4DIP, PDXDC2P, PDZD4, PDZD8, PDZRN3, PDZRN4, PEG10, PHACTR3, PHB1, PHB2, PHETA2, PHF14, PHF21A, PHF21B, PHLDB1, PHLDB2, PHLDB3, PHRF1, PIEZO1, PIEZO2, PIK3AP1, PKD1, PKD2, PKD2L1, PKD2L2, PKN1, PKN2, PKN3, PKP4, PLCB2, PLCL1, PLEC, PLEKHA7, PLEKHD1, PLEKHH1, PLEKHH2, PLEKHO2, PLIN3, PLVAP, PLXNA1, PLXNA2, PLXNB1, PMF1, PMFBP1, PML, PNISR
- PNN, POC1A, POC1B, POC5, POF1B, POGK, POGZ, POLE3, POLR2M, POTEA, POTEB, POTEB2, POTEB3, POTEC, POTED, POTEE, POTEF, POTEI, POTEJ, PPFIA1, PPFIA2, PPFIA3, PPFIA4, PPFIBP1, PPFIBP2, PPIL2, PPL, PPP1R12C, PPP1R14B, PPP1R16A, PPP1R16B, PPP1R21, PPP1R9A, PPP1R9B, PPP4R4, PRC1, PRIMPOL, PRKG1, PRKG2, PRKRIP1, PROSER3, PRPF31, PRPF38A, PRPF38B, PRPH, PRR16, PRRC2B, PRRC2C, PSD, PSD2
- PSD3, PSD4, PSIP1, PSMC3IP, PSPC1, PSRC1, PSTPIP1, PSTPIP2, PTPN13, PTPN23, PTTG1IP, PTX3, PUS10, PYM1, Q9H521, QRICH2, R3HCC1, R3HCC1L, RAB11FIP3, RAB11FIP4, RAB3IL1, RAB3IP, RAB44, RABEP1, RABEP2, RABGAP1, RABGAP1L, RACGAP1, RAD50, RAI14, RALGAPA1, RALY, RALYL, RANBP6, RASAL3, RASEF, RASGRF2, RASGRP1, RASSF10, RASSF7, RASSF9, RB1CC1, RBBP8, RBCK1, RBM26, RBM27, RBM33, RBSN, RCOR1, RCOR2
- RCOR3, RD3, RD3L, RELCH, RELL1, REPS1, REPS2, RERE, REXO1, RFWD3, RGPD3, RGS22, RGS9BP, RHPN1, RHPN2, RIBC1, RIBC2, RIC3, RILP, RILPL1, RILPL2, RIMBP3, RIMBP3B, RIMBP3C, RINT1, RIPOR1, RIPOR2, RMDN2, RMDN3, RNF135, RNF14, RNF20, RNF207, RNF212, RNF212B, RNF213, RNF214, RNF216, RNF220, RNF40, ROCK1, ROCK2, RP1L1, RPAP2, RPGRIP1, RPGRIP1L, RPRD1A, RPUSD4, RRP15, RRP36
- RRP7BP, RSF1, RSL1D1, RSPH10B, RSPH10B2, RSPH3, RSRC1, RSRC2, RTF1, RTKN, RTKN2, RTL6, RUFY1, RUFY2, RUFY3, RUFY4, RUNDC1, RUNDC3A, RUNDC3B, RYR2, SAMD14, SAPCD2, SART1, SART3, SASS6, SAV1, SBNO1, SCAND3, SCARA5, SCHIP1, SCLT1, SCOC, SCRIB, SCYL1, SCYL2, SDAD1, SDCCAG8, SDE2, SEC22A, SEC22B, SEC63, SEPTIN11, SEPTIN14, SEPTIN4, SEPTIN5, SEPTIN6, SEPTIN7, SEPTIN8, SETD1B, SETD2
- SETDB1, SETSIP, SETX, SF3B2, SFPQ, SFR1, SFTPD, SGF29, SGO1, SGO2, SGSM3, SH3BP5, SH3BP5L, SH3D21, SH3GL1, SH3GL2, SH3GL3, SH3GLB1, SH3GLB2, SH3KBP1, SH3PXD2A, SHANK3, SHCBP1L, SHROOM4, SHTN1, SIKE1, SIN3A, SIPA1, SIPA1L1, SIPA1L2, SIPA1L3, SKA1, SKI, SKIL, SKOR1, SLAIN1, SLAIN2, SLC39A6, SLC4A1AP, SLC4A8, SLFNL1, SLK, SLMAP, SLTM, SLX4, SMARCAL1, SMARCC1, SMARCC2, SMARCD1, SMARCE1
- SMC1A, SMC1B, SMC2, SMC3, SMC4, SMC5, SMC6, SMCO1, SMCO2, SMCO3, SMCO4, SMG5, SMG6, SMIM11, SMIM15, SMIM23, SMTN, SMTNL1, SMTNL2, SNAP23, SNAP25, SNAP29, SNAP47, SNAPIN, SNCAIP, SNF8, SNIP1, SNPH, SNRNP200, SNX16, SNX25, SNX29, SNX32, SOX5, SOX6, SP100, SPAG16, SPAG17, SPAG4, SPAG5, SPAG9, SPATA1, SPATA18, SPATA21, SPATA24, SPATC1, SPATS2L, SPC24, SPC25, SPDL1
- SPECC1, SPECC1L, SPEF2, SPEM1, SPEN, SPICE1, SPIRE1, SPTY2D1, SPZ1, SRBD1, SRCIN1, SRFBP1, SRGAP1, SRGAP2, SRGAP2B, SRGAP2C, SRGAP3, SRRM2, SSNA1, SSU72, SSX2IP, ST18, STAP2, STARD7, STARD9, STAT1, STEEP1, STIM1, STIM2, STK10, STK3, STK31, STK4, STMN1, STMN2, STMN3, STMN4, STOML2, STRA8, STRN, STRN3, STRN4, STX10, STX11, STX12, STX16, STX17, STX18, STX19, STX1A
- STX1B, STX2, STX3, STX4, STX5, STX6, STX7, STX8, STXBP4, STXBP5, STXBP5L, STXBP6, SUCO, SUDS3, SUN1, SUN2, SUN3, SUN5, SUPT16H, SVBP, SWAP70, SWI5, SYBU, SYCE1, SYCE1L, SYCE2, SYCE3, SYCP1, SYCP3, SYF2, SYNC, SYNE1, SYNE2, SYNE3, SYNM, SYNRG, TAB2, TAB3, TACC1, TACC2, TACC3, TACO1, TADA3, TAF4B, TAF7, TAF7L, TANK, TAOK1, TAOK2, TAOK3
- TARS3, TAX1BP1, TBC1D10B, TBC1D12, TBC1D2, TBC1D2B, TBC1D31, TBCEL, TBK1, TBKBP1, TCAIM, TCEAL7, TCEAL8, TCERG1, TCHP, TCP10L, TDRD10, TEDC1, TEKT1, TEKT2, TEKT3, TEKT4, TEKT5, TEKTL1, TERB1, TEX28, TEX35, TEX9, TFG, THADA, THAP1, THAP11, THAP5, THAP6, THOC2, THOC5, THOC7, THSD7A, THSD7B, TIAM2, TJAP1, TLK1, TLK2, TMA7, TMCC1, TMCC2, TMCC3, TMCO1, TMCO2, TMCO3
- TMCO4, TMCO5A, TMCO5B, TMCO6, TMED1, TMED2, TMED4, TMED9, TMEM120B, TMEM165, TMEM18, TMEM191B, TMEM191C, TMEM247, TMEM266, TMEM67, TMF1, TMPO, TNC, TNFAIP8, TNIP1, TNIP2, TNIP3, TNNI3K, TNR, TNRC18, TNRC6A, TNRC6B, TNRC6C, TNXB, TOR1AIP1, TPCN1, TPD52, TPD52L1, TPD52L2, TPD52L3, TPM1, TPM2, TPM3, TPM4, TPR, TRAF1, TRAF2, TRAF3, TRAF3IP1, TRAF3IP3, TRAF4, TRAF5, TRAF6, TRAIP
- TRAK1, TRAK2, TRANK1, TRIAP1, TRIM10, TRIM11, TRIM13, TRIM14, TRIM15, TRIM16, TRIM17, TRIM21, TRIM22, TRIM23, TRIM24, TRIM25, TRIM26, TRIM27, TRIM28, TRIM29, TRIM3, TRIM31, TRIM32, TRIM33, TRIM34, TRIM35, TRIM36, TRIM37, TRIM39, TRIM4, TRIM40, TRIM41, TRIM42, TRIM43, TRIM43B, TRIM44, TRIM45, TRIM46, TRIM47, TRIM5, TRIM50, TRIM54, TRIM55, TRIM56, TRIM58, TRIM59, TRIM6, TRIM60, TRIM62, TRIM63
- TRIM64, TRIM64B, TRIM64C, TRIM65, TRIM66, TRIM67, TRIM68, TRIM69, TRIM7, TRIM71, TRIM72, TRIM73, TRIM74, TRIM75, TRIM8, TRIM9, TRIML1, TRIML2, TRIOBP, TRIP10, TRIP11, TRMT10A, TRMT10B, TRMT10C, TRMT13, TRMT2A, TRPA1, TRPC4, TRPM1, TRPM3, TRPM4, TRPM5, TRPM7, TRPM8, TSC1, TSG101, TSGA10IP, TSHZ2, TSHZ3, TSNARE1, TSNAXIP1, TTBK1, TTC17, TTC23L, TTC31, TTLL13, TTN, TUFT1, TUSC1, TXLNA
- TXLNB, TXLNG, TXNDC11, U2SURP, UACA, UBAP2, UBE2O, UBN1, UBR2, UBR3, UBXN1, UBXN11, UCMA, UNC13A, UNC13B, UNC13C, UNK, UNKL, UPF2, USE1, USF3, USH1C, USHBP1, USO1, USP25, USP54, UTP14A, UTP14C, UTP20, UVRAG, UVSSA, VAMP1, VAMP2, VAMP3, VAMP4, VAMP5, VAMP7, VAMP8, VAPA, VAPB, VASP, VEZT, VIM, VMA22, VMAC, VPS11, VPS18, VPS36, VPS4B, VPS50
- VPS51, VPS52, VPS53, VPS54, VPS9D1, VTI1A, VTI1B, VWA3A, WAC, WAPL, WASF3, WASHC3, WASHC4, WBP11, WDCP, WDR44, WDR91, WDR97, WEE2, WHAMM, WHAMMP3, WWC1, WWC2, WWC3, WWTR1, XIRP1, XIRP2, XRCC4, XRRA1, YAP1, YEATS2, YEATS4, YJU2B, YKT6, ZBBX, ZBTB4, ZC2HC1C, ZC3H10, ZC3H11A, ZC3H11B, ZC3H13, ZC3H15, ZC3H18, ZC3H4, ZC3H6, ZC3H7A, ZC4H2, ZCCHC8, ZCWPW1, ZDBF2
- ZFC3H1, ZFHX4, ZFR2, ZFYVE19, ZFYVE26, ZNF292, ZNF318, ZNF365, ZNF367, ZNF608, ZNF746, ZNF767P, ZNF783, ZNF821, ZNF830, ZNF831, ZNFX1, ZNHIT1, ZW10, ZWINT

Category: Coiled coil